Biosynthesis of patulin in Penicillium expansum

Organism: Penicillium expansum (NCBI taxon 27334)
Biosynthetic class: PKS, Iterative type I
Locus: KF899892.1. Evidence linking the locus to the compound: Knock-out studies; Heterologous expression; Gene expression correlated with compound production
Annotation: completeness complete, quality questionable.

Compounds
patulin: C7H6O4, 154.0266 Da; SMILES C1C=C2C(=CC(=O)O2)C(O1)O; structure evidence: Total synthesis [doi:10.1021/ja01159a533]; database ids npatlas:NPA020289

Genes, in cluster order
patH (AIG62144.1; 524 aa, - strand): M-cresol hydroxylase. predicted role: biosynthetic, additional; domains p450
patG (AIG62133.1; 324 aa, - strand): 6-methylsalicylic decarboxylase
patF (AIG62137.1; 199 aa, - strand): hypothetical protein
patE (AIG62134.1; 628 aa, + strand): patulin synthase
patD (AIG62135.1; 340 aa, - strand): hypothetical protein. predicted role: biosynthetic, additional; domain order PKS_ER
patC (AIG62136.1; 546 aa, - strand): MFS transporter. predicted role: transport
patB (AIG62138.1; 561 aa, + strand): carboxylesterase family protein
patA (AIG62139.1; 249 aa, - strand): acetate transporter
patM (AIG62140.1; 1394 aa, - strand): ABC transporter. predicted role: transport
patN (AIG62141.1; 259 aa, + strand): isoepoxydon dehydrogenase. predicted role: biosynthetic, additional
patO (AIG62142.1; 571 aa, + strand): isoamyl alcohol oxidase. predicted role: biosynthetic, additional
patL (AIG62143.1; 799 aa, - strand): C6 transcription activator
patI (AIG62145.1; 526 aa, - strand): M-hydroxybenzyl alcohol hydroxylase. predicted role: biosynthetic, additional; domains p450
patJ (AIG62147.1; 326 aa, - strand): hypothetical protein
patK (AIG62146.1; 1776 aa, + strand): 6-methylsalicylic acid synthase. predicted role: biosynthetic; domain order PKS_KS(Iterative-KS) - PKS_AT - PKS_DH - PKS_KR - PKS_PP

Assembly line
Module 1 on patK (PKS modular): ketosynthase - acyltransferase - dehydratase - ketoreductase - ACP

References: doi:10.1021/ja01159a533